Diagram shows the effect of hyperoside on the oxLDL-LOX-1-ERK signaling pathway and VSMC proliferation
Hyperoside inhibits the effects induced by oxidized low-density lipoprotein in vascular smooth muscle cells via oxLDL-LOX-1-ERK pathway. Zhengyu Zhang, et al. Mol Cell Biochem. 2017;433(1):169-176. PMC5554480, Fig. 5

Diagram shows the effect of hyperoside on the oxLDL-LOX-1-ERK signaling pathway and VSMC proliferation. Increased blood LDL can trigger oxLDL increases in the walls of vein grafts and arteries. As a LOX-1 ligand, oxLDL can activate LOX-1 and its downstream signaling molecules, including ERK. Activated ERK leads to LOX-1 overexpression and promotes VSMCs viability, thereby altering vascular structure and function. Blocking LOX-1 and its downstream signaling molecules by hyperoside might inhibit vascular remodeling induced by oxLDL

Text mining of the figure suggests these Homo sapiens genes: OLR1, MAPK3, MAPK1
